SNHG32 (chromosome 6 open reading frame 48)
Signalling relations curated in SPIKE. Organism: Homo sapiens.

Interacts with: CFTR (Y2H) [PMID 17145710]